# ATIAS_0.3NETWORK_CLUSTER_22

Organism: Arabidopsis thaliana
Source: PlantGSEA

Enriched GO terms: plastid  from  Atias et al. BMC Syst Biol. 2009; 3: 86

Genes (29):
EMB2654, AT3G19810, AT3G28460, PyrD, emb2738, DEG8, TRX z, AT2G44640, MORF9, AT3G23760, AT2G25830, FSD3, FTSZ1-1, RFC3, AT5G52780, RNR1, EMB2369, AT4G30620, ARASP, SHM3, RHON1, CJD1, AT3G07670, EMB2247, AT5G27560,
TIC110, CRR6, CCB4, AT3G53560

Collection: other
